Curated chemical-gene interactions, Comparative Toxicogenomics Database
Organism: Rattus norvegicus

The compound results in decreased activity of protein:
- Faah (PMID 16100529)

The compound results in decreased degradation of protein:
- Igfbp5 (PMID 8894652)

Compound: Phenylmethylsulfonyl Fluoride (MeSH D010664)
